Candidate Homo sapiens genes, from OCR of the figure and alias matching: SYK, MYD88, MAVS, TBK1, TNF, IL1B, CCL2, CCL3, CCL4, LSP1

Paper: PMC6004600
Pathway figure: Innate immune receptors drive dengue virus immune activation and disease
